Hypermodification of m5C34 in anticodon of cytoplasmic and mitochondrial tRNAs
Eukaryotic 5-methylcytosine (m5C) RNA Methyltransferases: Mechanisms, Cellular Functions, and Links to Disease. Katherine E. Bohnsack, et al. Genes (Basel). 2019 Feb;10(2):102. PMC6409601, F4

Hypermodification of m5C34 in anticodon of cytoplasmic and mitochondrial tRNAs. (a) During the maturation of the cytoplasmic tRNALeu(CAA), an m5C34 modification is installed by NSUN2. The methylated RNA is spliced, followed by oxidation to hm5C and f5C, which occurs in the nucleus. The oxidation is catalyzed by ALKBH1. The RNA is exported to the cytoplasm, where the methyltransferase FTSJ1 installs an additional methyl group on the ribose 2’-OH to produce hm5Cm and f5Cm. (b) Structures of modified nucleotides at position 34 and the modification pathway. (c) Modification of mt-tRNAMet by NSUN3 and ALKBH1 occurs in the mitochondria. SAM = S-adenosylmethionine, SAH = S-adenosylhomocysteine, α-KG = alpha-ketoglutarate.

Possible Homo sapiens genes, matched automatically to the figure's text: NSUN2, NSUN3, ALKBH1, FTSJ1
